Glycolipid metabolism in Escherichia coli (strain K12)

Class: Glycolipid metabolism

Member: Sulfoquinovosidase, gene yihQ (b3878), UniProt P32138, EC 3.2.1.199
  a 6-sulfo-alpha-D-quinovosyldiacylglycerol + H2O = 6-sulfo-alpha-D-quinovose + a 1,2-diacyl-sn-glycerol [RHEA:49452] PMID:26878550
  3-(6-sulfo-alpha-D-quinovosyl)glycerol + H2O = 6-sulfo-alpha-D-quinovose + glycerol [RHEA:70727] PMID:26878550, PMID:30276262
  Regulation: Is inactivated in vitro by the mechanism-based inactivator 5-fluoro-beta-L-idopyranosyl fluoride (5FIdoF) that yields a covalent glycosyl-enzyme complex with the active site nucleophile Asp-405.
  Evidence for the pathway: curator inference (PMID:24463506)
